RNU6ATAC35P (Homo sapiens): relations recorded in Comparative Toxicogenomics Database

RNU6ATAC35P is affected by propofol [PMID 35238236].